IMP biosynthesis via de novo pathway in Staphylococcus aureus (strain Mu50 / ATCC 700699)

Class: Purine metabolism

Sub-pathway: N(1)-(5-phospho-D-ribosyl)glycinamide from 5-phospho-alpha-D-ribose 1-diphosphate
Step 1 of 2: Amidophosphoribosyltransferase, gene purF (SAV1070), UniProt P65831, EC 2.4.2.14
  5-phospho-beta-D-ribosylamine + L-glutamate + diphosphate = 5-phospho-alpha-D-ribose 1-diphosphate + L-glutamine + H2O [RHEA:14905]
  Cofactors: Mg(2+)
  Evidence for the pathway: by sequence model
Step 2 of 2: Phosphoribosylamine--glycine ligase, gene purD (SAV1074), UniProt P65895, EC 6.3.4.13
  5-phospho-beta-D-ribosylamine + glycine + ATP = N(1)-(5-phospho-beta-D-ribosyl)glycinamide + ADP + phosphate + H(+) [RHEA:17453]
  Cofactors: Mg(2+), Mn(2+)
  Evidence for the pathway: by sequence model

Sub-pathway: N(2)-formyl-N(1)-(5-phospho-D-ribosyl)glycinamide from N(1)-(5-phospho-D-ribosyl)glycinamide (10-formyl THF route)
Step 1 of 1: Phosphoribosylglycinamide formyltransferase, gene purN (SAV1072), UniProt P65897, EC 2.1.2.2
  N(1)-(5-phospho-beta-D-ribosyl)glycinamide + (6R)-10-formyltetrahydrofolate = N(2)-formyl-N(1)-(5-phospho-beta-D-ribosyl)glycinamide + (6S)-5,6,7,8-tetrahydrofolate + H(+) [RHEA:15053]
  Evidence for the pathway: by sequence model

Sub-pathway: 5-amino-1-(5-phospho-D-ribosyl)imidazole from N(2)-formyl-N(1)-(5-phospho-D-ribosyl)glycinamide
Step 1 of 2: Phosphoribosylformylglycinamidine synthase subunit PurL, gene purL (SAV1069), UniProt P65900, EC 6.3.5.3
  N(2)-formyl-N(1)-(5-phospho-beta-D-ribosyl)glycinamide + L-glutamine + ATP + H2O = 2-formamido-N(1)-(5-O-phospho-beta-D-ribosyl)acetamidine + L-glutamate + ADP + phosphate + H(+) [RHEA:17129]
  Location: Cytoplasm
  Function: Part of the phosphoribosylformylglycinamidine synthase complex involved in the purines biosynthetic pathway. Catalyzes the ATP-dependent conversion of formylglycinamide ribonucleotide (FGAR) and glutamine to yield formylglycinamidine ribonucleotide (FGAM) and glutamate. The FGAM synthase complex is composed of three subunits. PurQ produces an ammonia molecule by converting glutamine to glutamate. PurL transfers the ammonia molecule to FGAR to form FGAM in an ATP-dependent manner. PurS interacts with PurQ and PurL and is thought to assist in the transfer of the ammonia molecule from PurQ to PurL.
  Evidence for the pathway: by sequence model
Step 1 of 2: Phosphoribosylformylglycinamidine synthase subunit PurQ, gene purQ (SAV1068), UniProt P65904, EC 6.3.5.3, 3.5.1.2
  N(2)-formyl-N(1)-(5-phospho-beta-D-ribosyl)glycinamide + L-glutamine + ATP + H2O = 2-formamido-N(1)-(5-O-phospho-beta-D-ribosyl)acetamidine + L-glutamate + ADP + phosphate + H(+) [RHEA:17129]
  L-glutamine + H2O = L-glutamate + NH4(+) [RHEA:15889]
  Location: Cytoplasm
  Function: Part of the phosphoribosylformylglycinamidine synthase complex involved in the purines biosynthetic pathway. Catalyzes the ATP-dependent conversion of formylglycinamide ribonucleotide (FGAR) and glutamine to yield formylglycinamidine ribonucleotide (FGAM) and glutamate. The FGAM synthase complex is composed of three subunits. PurQ produces an ammonia molecule by converting glutamine to glutamate. PurL transfers the ammonia molecule to FGAR to form FGAM in an ATP-dependent manner. PurS interacts with PurQ and PurL and is thought to assist in the transfer of the ammonia molecule from PurQ to PurL.
  Evidence for the pathway: by sequence model
Step 2 of 2: Phosphoribosylformylglycinamidine cyclo-ligase, gene purM (SAV1071), UniProt P67721, EC 6.3.3.1
  2-formamido-N(1)-(5-O-phospho-beta-D-ribosyl)acetamidine + ATP = 5-amino-1-(5-phospho-beta-D-ribosyl)imidazole + ADP + phosphate + H(+) [RHEA:23032]
  Location: Cytoplasm

Sub-pathway: 5-amino-1-(5-phospho-D-ribosyl)imidazole-4-carboxylate from 5-amino-1-(5-phospho-D-ribosyl)imidazole (N5-CAIR route)
Step 1 of 2: N5-carboxyaminoimidazole ribonucleotide synthase, gene purK (SAV1065), UniProt Q99V32, EC 6.3.4.18
  5-amino-1-(5-phospho-beta-D-ribosyl)imidazole + hydrogencarbonate + ATP = 5-carboxyamino-1-(5-phospho-D-ribosyl)imidazole + ADP + phosphate + 2 H(+) [RHEA:19317]
  Function: Catalyzes the ATP-dependent conversion of 5-aminoimidazole ribonucleotide (AIR) and HCO(3)(-) to N5-carboxyaminoimidazole ribonucleotide (N5-CAIR).
  Evidence for the pathway: by sequence model

Sub-pathway: 5-amino-1-(5-phospho-D-ribosyl)imidazole-4-carboxamide from 5-amino-1-(5-phospho-D-ribosyl)imidazole-4-carboxylate
Step 1 of 2: Phosphoribosylaminoimidazole-succinocarboxamide synthase, gene purC (SAV1066), UniProt P65891, EC 6.3.2.6
  5-amino-1-(5-phospho-D-ribosyl)imidazole-4-carboxylate + L-aspartate + ATP = (2S)-2-[5-amino-1-(5-phospho-beta-D-ribosyl)imidazole-4-carboxamido]succinate + ADP + phosphate + 2 H(+) [RHEA:22628]
  Evidence for the pathway: by sequence model
Step 2 of 2: Adenylosuccinate lyase, gene purB (SAV1908), UniProt Q99SX9, EC 4.3.2.2
  N(6)-(1,2-dicarboxyethyl)-AMP => fumarate + AMP [RHEA:16853]
  (2S)-2-[5-amino-1-(5-phospho-beta-D-ribosyl)imidazole-4-carboxamido]succinate => 5-amino-1-(5-phospho-beta-D-ribosyl)imidazole-4-carboxamide + fumarate [RHEA:23920]

Sub-pathway: 5-formamido-1-(5-phospho-D-ribosyl)imidazole-4-carboxamide from 5-amino-1-(5-phospho-D-ribosyl)imidazole-4-carboxamide (10-formyl THF route)
Step 1 of 1: Bifunctional purine biosynthesis protein PurH, gene purH (SAV1073), UniProt P67543, EC 2.1.2.3, 3.5.4.10
  (6R)-10-formyltetrahydrofolate + 5-amino-1-(5-phospho-beta-D-ribosyl)imidazole-4-carboxamide = 5-formamido-1-(5-phospho-D-ribosyl)imidazole-4-carboxamide + (6S)-5,6,7,8-tetrahydrofolate [RHEA:22192]
  IMP + H2O = 5-formamido-1-(5-phospho-D-ribosyl)imidazole-4-carboxamide [RHEA:18445]
  Evidence for the pathway: by sequence model

Sub-pathway: IMP from 5-formamido-1-(5-phospho-D-ribosyl)imidazole-4-carboxamide
Step 1 of 1: Bifunctional purine biosynthesis protein PurH, gene purH (SAV1073), UniProt P67543, EC 2.1.2.3, 3.5.4.10
  (6R)-10-formyltetrahydrofolate + 5-amino-1-(5-phospho-beta-D-ribosyl)imidazole-4-carboxamide = 5-formamido-1-(5-phospho-D-ribosyl)imidazole-4-carboxamide + (6S)-5,6,7,8-tetrahydrofolate [RHEA:22192]
  IMP + H2O = 5-formamido-1-(5-phospho-D-ribosyl)imidazole-4-carboxamide [RHEA:18445]
  Evidence for the pathway: by sequence model
